# C1b-C4a:*-*:C1c+O1a-C1c+O4a
KEGG reaction class RC00099 (atom-type changes at the reaction centre, the different atoms and the matched atoms)

## Substrate-product pairs
* 3alpha,7alpha,12alpha-Trihydroxy-5beta-cholestan-26-al / 3alpha,7alpha,12alpha,26-Tetrahydroxy-5beta-cholestane
* Glycerol / D-Glyceraldehyde
* 6-[2,3-Dihydroxy-1-(hydroxymethyl)propyl]-1,2-dihydro-7-hydroxy-9-methoxy-cyclopenta[c][1]benzopyran-3,4-dione / alpha-(1,2-Dihydroxyethyl)-1,2,3,4-tetrahydro-7-hydroxy-9-methoxy-3,4-dioxocyclopenta[c][1]benzopyran-6-acetaldehyde
* Aflatoxin B1 dialdehyde / alpha-(1,2-Dihydroxyethyl)-1,2,3,4-tetrahydro-7-hydroxy-9-methoxy-3,4-dioxocyclopenta[c][1]benzopyran-6-acetaldehyde
* (2S)-3-Sulfolactaldehyde / (2S)-2,3-Dihydroxypropane-1-sulfonate
* Glycerol / L-Glyceraldehyde
* 6-[2,3-Dihydroxy-1-(hydroxymethyl)propyl]-1,2-dihydro-7-hydroxy-9-methoxy-cyclopenta[c][1]benzopyran-3,4-dione / 1,2,3,4-Tetrahydro-alpha,7-dihydroxy-beta-(hydroxymethyl)-9-methoxy-3,4-dioxocyclopenta[c][1]benzopyran-6-propanal
* 3,4-Dihydroxyphenylethyleneglycol / 3,4-Dihydroxymandelaldehyde
* D-Glycerate / 2-Hydroxy-3-oxopropanoate
* Alditol / Aldose
* L-Galactono-1,4-lactone / D-Galacturonolactone
* 2-Phenyl-1,3-propanediol monocarbamate / 3-Carbamoyl-2-phenylpropionaldehyde
* 2-Formylglutarate / (S)-2-(Hydroxymethyl)glutarate
* (S)-Lactaldehyde / Propane-1,2-diol
* 2-Dehydro-3-deoxy-D-gluconate / (4S,5S)-4,5-Dihydroxy-2,6-dioxohexanoate
* (S)-Lactaldehyde / (S)-Propane-1,2-diol
* D-Apiose / D-Apiitol
* L-Serine / 2-Aminomalonate semialdehyde
* (R)-Lactaldehyde / (R)-Propane-1,2-diol
* 3alpha,7alpha,26-Trihydroxy-5beta-cholestane / 3alpha,7alpha-Dihydroxy-5beta-cholestan-26-al
* L-Histidinol / L-Histidinal
* Aflatoxin B1 dialdehyde / 1,2,3,4-Tetrahydro-alpha,7-dihydroxy-beta-(hydroxymethyl)-9-methoxy-3,4-dioxocyclopenta[c][1]benzopyran-6-propanal
* L-Gulono-1,4-lactone / D-Glucuronolactone
* (S)-3-Hydroxyisobutyrate / (S)-Methylmalonate semialdehyde
* Propane-1,2-diol / Lactaldehyde
* L-Hyoscyamine / Hyoscyamine aldehyde
* [Sulfatase]-3-oxo-L-alanine / [Sulfatase]-L-serine
* (25S)-26-Hydroxycholest-4-en-3-one / (25S)-26-Oxocholest-4-en-3-one
* 2-Methyl-3-oxopropanoate / 3-Hydroxy-2-methylpropanoate
* (25R)-26-Hydroxycholest-4-en-3-one / (25R)-26-Oxocholest-4-en-3-one

## Reactions
* 3alpha,7alpha,12alpha,26-Tetrahydroxy-5beta-cholestane <=> 3alpha,7alpha,12alpha-Trihydroxy-5beta-cholestan-26-al (R08759)
* Glycerol + NAD+ <=> D-Glyceraldehyde + NADH + H+ (R01036)
* alpha-(1,2-Dihydroxyethyl)-1,2,3,4-tetrahydro-7-hydroxy-9-methoxy-3,4-dioxocyclopenta[c][1]benzopyran-6-acetaldehyde <=> 6-[2,3-Dihydroxy-1-(hydroxymethyl)propyl]-1,2-dihydro-7-hydroxy-9-methoxy-cyclopenta[c][1]benzopyran-3,4-dione (R09415)
* Aflatoxin B1 dialdehyde <=> alpha-(1,2-Dihydroxyethyl)-1,2,3,4-tetrahydro-7-hydroxy-9-methoxy-3,4-dioxocyclopenta[c][1]benzopyran-6-acetaldehyde (R09413)
* (2S)-2,3-Dihydroxypropane-1-sulfonate + NAD+ <=> (2S)-3-Sulfolactaldehyde + NADH + H+ (R10719)
* L-Glyceraldehyde + NADPH + H+ <=> Glycerol + NADP+ (R10563)
* 1,2,3,4-Tetrahydro-alpha,7-dihydroxy-beta-(hydroxymethyl)-9-methoxy-3,4-dioxocyclopenta[c][1]benzopyran-6-propanal <=> 6-[2,3-Dihydroxy-1-(hydroxymethyl)propyl]-1,2-dihydro-7-hydroxy-9-methoxy-cyclopenta[c][1]benzopyran-3,4-dione (R09414)
* 3,4-Dihydroxyphenylethyleneglycol + NAD+ <=> 3,4-Dihydroxymandelaldehyde + NADH + H+ (R04880)
* D-Glycerate + NADP+ <=> 2-Hydroxy-3-oxopropanoate + NADPH + H+ (R01747)
* D-Glycerate + NAD+ <=> 2-Hydroxy-3-oxopropanoate + NADH + H+ (R01745)
* Alditol + NAD+ <=> Aldose + NADH + H+ (R02819)
* L-Galactono-1,4-lactone + Acceptor <=> D-Galacturonolactone + Reduced acceptor (R03257)
* 2-Phenyl-1,3-propanediol monocarbamate + NAD+ <=> 3-Carbamoyl-2-phenylpropionaldehyde + NADH + H+ (R08306)
* 2-Formylglutarate + NADH + H+ <=> (S)-2-(Hydroxymethyl)glutarate + NAD+ (R07985)
* Propane-1,2-diol + NAD+ <=> (S)-Lactaldehyde + NADH + H+ (R02257)
* 2-Dehydro-3-deoxy-D-gluconate + NADP+ <=> (4S,5S)-4,5-Dihydroxy-2,6-dioxohexanoate + NADPH + H+ (R01543)
* (S)-Propane-1,2-diol + NAD+ <=> (S)-Lactaldehyde + NADH + H+ (R02258)
* D-Apiitol + NAD+ <=> D-Apiose + NADH + H+ (R03577)
* L-Serine + NAD+ <=> 2-Aminomalonate semialdehyde + NADH + H+ (R10985)
* (R)-Propane-1,2-diol + NAD+ <=> (R)-Lactaldehyde + NADH + H+ (R03080)
* 3alpha,7alpha,26-Trihydroxy-5beta-cholestane <=> 3alpha,7alpha-Dihydroxy-5beta-cholestan-26-al (R08758)
* L-Histidinol + NAD+ <=> L-Histidinal + NADH + H+ (R03012)
* Alditol + NADP+ <=> Aldose + NADPH + H+ (R02820)
* Aflatoxin B1 dialdehyde <=> 1,2,3,4-Tetrahydro-alpha,7-dihydroxy-beta-(hydroxymethyl)-9-methoxy-3,4-dioxocyclopenta[c][1]benzopyran-6-propanal (R09412)
* L-Serine + NADP+ <=> 2-Aminomalonate semialdehyde + NADPH + H+ (R06126)
* L-Gulono-1,4-lactone + NADP+ <=> D-Glucuronolactone + NADPH + H+ (R03183)
* (S)-3-Hydroxyisobutyrate + NAD+ <=> (S)-Methylmalonate semialdehyde + NADH + H+ (R05066)
* Propane-1,2-diol + NADP+ <=> Lactaldehyde + NADPH + H+ (R02577)
* Hyoscyamine aldehyde <=> L-Hyoscyamine (R08434)
* Alditol + Oxygen <=> Aldose + Hydrogen peroxide (R11618)
* [Sulfatase]-L-serine + S-Adenosyl-L-methionine <=> [Sulfatase]-3-oxo-L-alanine + 5'-Deoxyadenosine + L-Methionine (R12569)
* Propane-1,2-diol + NADP+ <=> (S)-Lactaldehyde + NADPH + H+ (R02259)
* Glycerol + NADP+ <=> D-Glyceraldehyde + NADPH + H+ (R01041)
* 3alpha,7alpha,12alpha,26-Tetrahydroxy-5beta-cholestane + Oxygen + 2 H+ + 2 Reduced adrenal ferredoxin <=> 3alpha,7alpha,12alpha-Trihydroxy-5beta-cholestan-26-al + 2 H2O + 2 Oxidized adrenal ferredoxin (R03507)
* (25S)-26-Hydroxycholest-4-en-3-one + 2 Reduced ferredoxin + 2 H+ + Oxygen <=> (25S)-26-Oxocholest-4-en-3-one + 2 Oxidized ferredoxin + 2 H2O (R11355)
* 3alpha,7alpha,26-Trihydroxy-5beta-cholestane + NAD+ <=> 3alpha,7alpha-Dihydroxy-5beta-cholestan-26-al + NADH + H+ (R04805)
* 3-Hydroxy-2-methylpropanoate + NAD+ <=> 2-Methyl-3-oxopropanoate + NADH + H+ (R02047)
* (25R)-26-Hydroxycholest-4-en-3-one + 2 Reduced [2Fe-2S] ferredoxin + Oxygen <=> (25R)-26-Oxocholest-4-en-3-one + 2 Oxidized [2Fe-2S] ferredoxin + 2 H2O (R11359)

## Pathways
* Pentose and glucuronate interconversions (rn00040)
* Ascorbate and aldarate metabolism (rn00053)
* Primary bile acid biosynthesis (rn00120)
* Valine, leucine and isoleucine degradation (rn00280)
* Histidine metabolism (rn00340)
* Tyrosine metabolism (rn00350)
* Glycerolipid metabolism (rn00561)
* Sulfoquinovose metabolism (rn00566)
* Glyoxylate and dicarboxylate metabolism (rn00630)
* Propanoate metabolism (rn00640)
* Nicotinate and nicotinamide metabolism (rn00760)
* Tropane, piperidine and pyridine alkaloid biosynthesis (rn00960)
* Drug metabolism - cytochrome P450 (rn00982)
* Metabolic pathways (rn01100)
* Biosynthesis of secondary metabolites (rn01110)
* Microbial metabolism in diverse environments (rn01120)

## Orthologs
* alcohol dehydrogenase [EC:1.1.1.1] (K00001)
* alcohol dehydrogenase (NADP+) [EC:1.1.1.2] (K00002)
* aldehyde reductase [EC:1.1.1.21] (K00011)
* histidinol dehydrogenase [EC:1.1.1.23] (K00013)
* 3-hydroxyisobutyrate dehydrogenase [EC:1.1.1.31] (K00020)
* 2-hydroxy-3-oxopropionate reductase [EC:1.1.1.60] (K00042)
* lactaldehyde reductase [EC:1.1.1.77] (K00048)
* S-(hydroxymethyl)glutathione dehydrogenase / alcohol dehydrogenase [EC:1.1.1.284 1.1.1.1] (K00121)
* cholestanetriol 26-monooxygenase [EC:1.14.15.15] (K00488)
* acetaldehyde dehydrogenase / alcohol dehydrogenase [EC:1.2.1.10 1.1.1.1] (K04072)
* 4-hydroxybutyrate dehydrogenase / sulfolactaldehyde 3-reductase [EC:1.1.1.61 1.1.1.373] (K08318)
* alcohol dehydrogenase 1/7 [EC:1.1.1.1] (K13951)
* alcohol dehydrogenase 6 [EC:1.1.1.1] (K13952)
* alcohol dehydrogenase, propanol-preferring [EC:1.1.1.1] (K13953)
* alcohol dehydrogenase [EC:1.1.1.1] (K13954)
* alcohol dehydrogenase (NADP+) [EC:1.1.1.2] (K13979)
* alcohol dehydrogenase 4 [EC:1.1.1.1] (K13980)
* phosphoribosyl-ATP pyrophosphohydrolase / phosphoribosyl-AMP cyclohydrolase / histidinol dehydrogenase [EC:3.6.1.31 3.5.4.19 1.1.1.23] (K14152)
* aflatoxin B1 aldehyde reductase (K15303)
* cholest-4-en-3-one 26-monooxygenase [EC:1.14.15.28] (K16046)
* L-glyceraldehyde reductase [EC:1.1.1.372] (K18107)
* alcohol dehydrogenase class-P [EC:1.1.1.1] (K18857)
* 2-hydroxymethylglutarate dehydrogenase [EC:1.1.1.291] (K19647)
* 3-hydroxyisobutyrate/3-hydroxypropionate dehydrogenase [EC:1.1.1.31 1.1.1.59] (K23146)
* hyoscyamine dehydrogenase (K25998)
